Berberine Potentiates Insulin Secretion and Prevents Beta-cell Dysfunction Through the miR-204/SIRT1 Signaling Pathway
Berberine Potentiates Insulin Secretion and Prevents β-cell Dysfunction Through the miR-204/SIRT1 Signaling Pathway. Xiaoyan Lv, et al. Front Pharmacol. 2021;12:720866. PMC8493072, F8

Schematic model of BBR in regulation of β-cell function. miR-204 inhibits SIRT1 to induce apoptosis of islet β-cells and decrease insulin synthesis and secretion, thereby leading to islet β-cell injury in T2DM. BBR alleviates β -cell dysfunction by regulating miR-204/SIRT1 pathway.
